Pathway figure: Advances in epigenetic therapy
Paper: Genetic Determinants of Epigenetic Patterns: Providing Insight into Disease. Emma Cazaly, et al. Mol Med. 2015;21(1):400-409. PMC4559532, F3

Caption: Advances in epigenetic therapy. Epigenetic modifiers and modifications provide targets for therapeutic intervention in disease. (A) Two histone deacetylase inhibitors are FDA approved for treatment of subtypes of leukemia. (B) Inhibitors of a range of epigenetic modifiers, including histone methyltransferase enzymes, are in preclinical trials. (C) DNA demethylating agents decrease genomic methylation, restoring aberrantly silenced gene expression by acting directly to inhibit methylating enzymes or as cytidine analogs are incorporated into nucleic acid of dividing cells, preventing methylation. (D) Cytidine analogs have the secondary effect of activating the p53 damage pathway and inducing apoptosis.
